beta-Alanine metabolism in Escherichia coli
Subsystem of Kim2021 - Development of a Genome-Scale Metabolic Model and Phenome Analysis of the Probiotic Escherichia coli Strain Nissle 1917 (BioModels BIOMD0000001062), a genome-scale metabolic model of Escherichia coli. It holds 4 reactions and 5 genes.
The model assigns no subsystems; reactions are grouped by the KEGG pathway of their KEGG reaction, so a group may be only a fragment of its pathway.

reaction | equation | compartment | EC | gene rule | PMID
Aspartate 1-decarboxylase | L-Aspartate + H+ -> Beta-Alanine + CO2 | cytosol | 4.1.1.15, 4.1.1.11 | panD | -
Pantothenate synthase | Beta-Alanine + ATP + (R)-Pantoate -> AMP + H+ + (R)-Pantothenate + Diphosphate | cytosol | 6.3.2.1 | panC | -
Aminobutyraldehyde dehydrogenase | 4-Aminobutanal + H2O + NAD+ -> 4-Aminobutanoate + 2 H+ + NADH | cytosol | 1.2.1.19, 1.2.1.3, 1.2.1.- | patD | -
Dihydrouracil dehydrogenase (NAD) | 5,6-dihydrouracil + NAD+ <-> H+ + NADH + Uracil | cytosol | 1.3.1.1 | preA and preT | -

Genes: panD, patD, preA, preT, panC